Pathway figure: Targeted accumulation of selective anticancer depsipeptides by reconstructing the precursor supply in the neoantimycin biosynthetic pathway
Paper: Targeted accumulation of selective anticancer depsipeptides by reconstructing the precursor supply in the neoantimycin biosynthetic pathway. Lin Zhou, et al. Bioresour Bioprocess. 2021 Dec;8(1):43. PMC10991326, GA
Automatic matches of the figure's words to Homo sapiens gene names (unchecked): CA1, C2

Caption: Figure
